A compound

## Properties
- Formula: C15H24O
- Exact mass: 220.1827
- Mol weight: 220.35

## Reactions
- (+)-epi-Isozizaene + 2 Reduced [2Fe-2S] ferredoxin + 2 H+ + Oxygen <=> this compound + 2 Oxidized [2Fe-2S] ferredoxin + H2O (R08851, EC 1.14.15.39, 1.14.13.106)
- this compound + 2 Reduced [2Fe-2S] ferredoxin + 2 H+ + Oxygen <=> Albaflavenone + 2 Oxidized [2Fe-2S] ferredoxin + 2 H2O (R08852, EC 1.14.15.39, 1.14.13.106)

## Pathways
- Sesquiterpenoid and triterpenoid biosynthesis (map00909)
- Biosynthesis of secondary metabolites (map01110)

## Classification
- Lipids > PR  Prenol lipids > PR01 Isoprenoids > PR0103 C15 isoprenoids (sesquiterpenes) > PR010370 Zizaane and prezizaane sesquiterpenoids
- Phytochemical compounds > Terpenoids > Sesquiterpenoids (C15) > Bisabolanes

The compound described above: (5S)-Albaflavenol
KEGG compound C17953

## Cross-references
- PubChem: 96024174
- LIPIDMAPS: LMPR0103700009
- NIKKAJI: J2.799.619A
